Regulatory mechanism of cis-9, trans-11 CLA on milk fat synthesis
Progress of Conjugated Linoleic Acid on Milk Fat Metabolism in Ruminants and Humans. Kun Wang, et al. Animals (Basel). 2023 Nov;13(21). PMC10647460, F7

The regulatory mechanism of cis-9, trans-11 CLA on milk fat synthesis. Once invaded by LPS, the homeostasis of mammary gland epithelial cells is disrupted, thereby affecting milk fat synthesis. Cis-9, trans-11 CLA alleviates oxidative stress by inhibiting the transcription factor Nrf2 and its target gene HMOX1 pathway. Further validation is conducted to weaken the occurrence of autophagy through the ROS-Nrf2-p62 autophagy signaling pathway. This process is accompanied by upregulation of transcription factors SREBP and PPARG, and gene expression related to downstream milk fat synthesis

Possible Homo sapiens genes, matched automatically to the figure's text: PPARG, ATG5, HMOX1
